Organism: Homo sapiens

Steps:

Step 1: ATP6AP1 binds V-ATPase
ATP6AP1 + V-ATPase => V-ATPase:ATP6AP1
Location: endosome membrane
Vacuolar-type H+-ATPases (V-ATPases) are proton pumps that acidify intracellular cargos and deliver protons across the plasma membrane of many specialised cells. V-type proton ATPase subunit S1 (ATP6AP1) is thought to function as an accessory subunit of the V0 subcomplex of V-ATPase, facilitating acidification (Supek et al. 1994). Experiments with the mouse orthologue reveals a role for Atp6ap1 in osteoclast formation and function (Qin et al. 2011).
Where:
  V-ATPase = complex of ATP6V0, ATP6V1
  ATP6V0 = complex of ATP6V0A, ATP6V0E, ATP6V0D, ATP6V0C hexamer, ATP6V0B
  ATP6V0A = any of ATP6V0A1, ATP6V0A2, ATP6V0A4, TCIRG1
  ATP6V0E = any of ATP6V0E1(2-81), ATP6V0E2
  ATP6V0D = any of ATP6V0D1, ATP6V0D2
  ATP6V0C hexamer = complex of 6 ATP6V0C
  ATP6V1 = complex of ATP6V1B trimer, ATP6V1H, ATP6V1C, ATP6V1E, ATP6V1F, ATP6V1D, ATP6V1A trimer, ATP6V1G dimer
  ATP6V1B trimer = complex of 3 ATP6V1B
  ATP6V1B = any of ATP6V1B1, ATP6V1B2
  ATP6V1C = any of ATP6V1C1, ATP6V1C2
  ATP6V1E = any of ATP6V1E1, ATP6V1E2
  ATP6V1A trimer = complex of 3 ATP6V1A
  ATP6V1G dimer = complex of 2 ATP6V1G
  ATP6V1G = any of ATP6V1G1, ATP6V1G2, ATP6V1G3
  V-ATPase:ATP6AP1 = complex of ATP6AP1, V-ATPase
Evidence (PubMed): 7929063, 22087256
Leads on, in another pathway, to: Endosome acidification

Participating genes (sub-pathways included) (178): ANO1, ANO10, ANO2, ANO3, ANO4, ANO5, ANO6, ANO7, ANO8, ANO9, ASIC1, ASIC2, ASIC3, ASIC4, ASIC5, ASPH, ATP10A, ATP10B, ATP10D, ATP11A, ATP11B, ATP11C, ATP12A, ATP13A1, ATP13A2, ATP13A4, ATP13A5, ATP1A1, ATP1A2, ATP1A3, ATP1A4, ATP1B1, ATP1B2, ATP1B3, ATP2A1, ATP2A2, ATP2A3, ATP2B1, ATP2B2, ATP2B3, ATP2B4, ATP2C1, ATP2C2, ATP4A, ATP4B, ATP6AP1, ATP6V0A1, ATP6V0A2, ATP6V0A4, ATP6V0B, ATP6V0C, ATP6V0D1, ATP6V0D2, ATP6V0E1, ATP6V0E2, ATP6V1A, ATP6V1B1, ATP6V1B2, ATP6V1C1, ATP6V1C2, ATP6V1D, ATP6V1E1, ATP6V1E2, ATP6V1F, ATP6V1G1, ATP6V1G2, ATP6V1G3, ATP6V1H, ATP7A, ATP7B, ATP8A1, ATP8A2, ATP8B1, ATP8B2, ATP8B3, ATP8B4, ATP9A, ATP9B, BEST1, BEST2, BEST3, BEST4, BSND, CALM1, CAMK2A, CAMK2B, CAMK2D, CAMK2G, CLCA1, CLCA2, CLCA4, CLCN1, CLCN2, CLCN3, CLCN4, CLCN5, CLCN6, CLCN7, CLCNKA, CLCNKB, CLIC2, CUTC, FKBP1B, FXYD1, FXYD2, FXYD3, FXYD4, FXYD6, FXYD7, MCOLN1, MCOLN2, MCOLN3, NALCN, NEDD4L, OSTM1, PDZD11, PLN, RAF1, RPS27A, RYR1, RYR2, RYR3, SCNN1A, SCNN1B, SCNN1D, SCNN1G, SGK1, SGK2, SGK3, SLC17A3, SLC9B1, SLC9B2, SLC9C1, SLC9C2, SLN, SRI, STOM, STOML3, TCIRG1, TPCN1, TPCN2, TRDN, TRPA1, TRPC1, TRPC3, TRPC4, TRPC4AP, TRPC5, TRPC6, TRPC7, TRPM1, TRPM2, TRPM3, TRPM4, TRPM5, TRPM6, TRPM7, TRPM8, TRPV1, TRPV2, TRPV3, TRPV4, TRPV5, TRPV6, TSC22D3, TTYH1, TTYH2, TTYH3, UBA52, UBB, UBC, UNC79, UNC80, WNK1, WNK2, WNK3, WNK4, WWP1

These steps make up the pathway: Ion channel transport
Reactome R-HSA-983712; GO: monoatomic ion transmembrane transport (GO:0034220)

Part of: Transport of small molecules
Contains the pathways:
- Ion transport by P-type ATPases
- Stimuli-sensing channels

Ion channels mediate the flow of ions across the plasma membrane of cells. They are integral membrane proteins, typically a multimer of proteins, which, when arranged in the membrane, create a pore for the flow of ions. There are different types of ion channels. P-type ATPases undergo conformational changes to translocate ions. Ligand-gated ion channels operate like a gate, opened or closed by a chemical signal. Voltage-gated ion channels are activated by changes in electrical potential difference at the membrane (Purves, 2001; Kuhlbrandt, 2004).
Evidence (PubMed): 15071553